Reaction: 3-Hydroxy-OPC4-CoA <=> trans-2-Enoyl-OPC4-CoA + H2O
KEGG reaction R07897

Equation:
3-Hydroxy-OPC4-CoA <=> trans-2-Enoyl-OPC4-CoA + H2O

Compounds:
* H2O (C00001, H2O)
* trans-2-Enoyl-OPC4-CoA (C16336, C35H54N7O18P3S)
* 3-Hydroxy-OPC4-CoA (C16337, C35H56N7O19P3S)

Substrate-product pairs:
* trans-2-Enoyl-OPC4-CoA / 3-Hydroxy-OPC4-CoA (RC01095)

Pathways:
* alpha-Linolenic acid metabolism (map00592)
* Metabolic pathways (map01100)
* Biosynthesis of secondary metabolites (map01110)

Modules:
* Jasmonic acid biosynthesis (M00113)

Enzymes:
* enoyl-CoA hydratase (EC 4.2.1.17)
* medium-chain-enoyl-CoA hydratase (EC 4.2.1.74)

Orthologs:
* enoyl-CoA hydratase/3-hydroxyacyl-CoA dehydrogenase (MFP2, K10527): Arabidopsis MFP2, AIM1
